Pathway figure: Ebolavirus: Infection, Vaccination and Control
Paper: Ebolavirus: Infection, Vaccination and Control. Abdul Ahad, et al. Mol Gen Microbiol Virol. 2021;36(Suppl 1):S55-S64. PMC8860457, F1
Possible Homo sapiens genes, matched automatically to the figure's text: NPC1, NPCA1, VTRNA1-1, CTSA, CTSB, CTSC, CTSD, CTSE, CTSF, CTSG, CTSH, CTSK, CTSL, CTSO, CTSS, CTSV, CTSW, CTSZ, ERVK-9, ERVK-11, ERVK-19, IFNK, IFNW1, IFNA1, IFNA2, IFNA4, IFNA5, IFNA6, IFNA7, IFNA8, IFNA10, IFNA13, IFNA14, IFNA16, IFNA17, IFNA21, IFNB1

Caption: Ebolavirus entry is accomplished by viral spike glycoproteins (GP) and it triggers the macropinocytosis pathway. As a result GP are processed by the host Cathepsin L and cathepsin B into GP1, it is also has been confirmed Cathepsin L and B are not always required for EBOV replication in some cells or all species of EBOV. Then this GP1 interacts with the NPC-1 (niemann-pick C-1) in late endosome and causes fusion of virus membrane with the vesicle membrane, as result ribonucleocapsid is released into cytoplasm. Viral mRNAs transcribed by viral polymerase and viral proteins are translated. Replication starts when enough nucleoprotein present to encapsulate neo synthesized anti-genomes and genomes. VP40 helps in assembly of viral particles and in budding. VP24 suppresses the host immune system by inhibiting interferon signaling.
